Relations of Homo sapiens MRC1 in Comparative Toxicogenomics Database, through Pathway Commons
Gene-to-gene relations here were derived automatically, often by joining two papers through a shared chemical. They need not mean that one gene acts on the other.

MRC1 has its expression controlled by HMOX1 [PMID 23390531].
MRC1 is affected by 2,2',4,4'-Tetrabromodiphenyl ether [PMID 31675489]; 2,3,7,8-tetrachlorodibenzodioxine [PMID 26159488]; 2,4,6-tribromophenol [PMID 31675489]; 2,4-dibromophenyl 2,4,6-tribromophenyl ether [PMID 31675489]; 3,3',5,5'-tetrabromobisphenol A [PMID 31675489]; Bardoxolone methyl [PMID 26918785]; CGP 52608 [PMID 28238834]; Cyclopamine [PMID 30578886]; Monobutylphthalate [PMID 30398665]; aflatoxin B1 [PMID 19770486, 22100608, 27153756]; benzo[a]pyrene [PMID 19770486, 20064835, 21839799]; bisphenol A [PMID 30398665, 31675489]; bosentan [PMID 29761207]; decabromodiphenyl ether [PMID 31675489]; dioxygen [PMID 22745725, 35179300]; endosulfan [PMID 26159488]; ethylparaben [PMID 37690743]; lipopolysaccharide [PMID 26918785]; mono(2-ethylhexyl) phthalate [PMID 30398665]; monobenzyl phthalate [PMID 30398665]; nickel atom [PMID 25583101]; silicon dioxide [PMID 23806026]; sodium arsenite [PMID 29301061]; valproic acid [PMID 29154799]; valsartan [PMID 22768174].
MRC1 is affected by zinc sulfate [PMID 32712770]; ziram [PMID 32712770].
MRC1 is in a complex with RORA.